MNXR184174: reaction in the MetaNetX namespace

Reaction: ATP + Ecdysteroids = ADP + Ecdysteroids-22P
Mass and charge balanced.
Compounds:
- ATP (MNXM3; chebi:30616), C10H12N5O13P3, charge -4, SMILES NC1=NC=NC2=C1N=CN2[C@@H]1O[C@H](COP(=O)([O-])OP(=O)([O-])OP(=O)([O-])[O-])[C@@H](O)[C@H]1O
- Ecdysteroids (MNXM744357; seedM:cpd37102), C23H33O4*3, charge 0, SMILES [*]CC[C@@H](O)[C@@H]([*])[C@H]1CC[C@@]2(O)C3=CC(=O)[C@@H]4C[C@@H](O)[C@@H]([*])C[C@]4(C)[C@H]3CC[C@]12C
- ADP (MNXM40333; chebi:456216), C10H12N5O10P2, charge -3, SMILES NC1=NC=NC2=C1N=CN2[C@@H]1O[C@H](COP(=O)([O-])OP(=O)([O-])[O-])[C@@H](O)[C@H]1O
- Ecdysteroids-22P (MNXM744320; seedM:cpd36927), C23H33O7P*3, charge -1, SMILES [*]CC[C@@H](OP(=O)([O-])O)[C@@H]([*])[C@H]1CC[C@@]2(O)C3=CC(=O)[C@@H]4C[C@@H](O)[C@@H]([*])C[C@]4(C)[C@H]3CC[C@]12C

The same reaction in each source database:
- ModelSEED rxn41666: ATP + Ecdysteroids = ADP + H+ + Ecdysteroids-22P
